OptFlux repository model iLB1027: Methionine Metabolism
Organism: an organism that the file does not name
1 reaction and 1 gene.
The model file names no subsystems; reactions are grouped by the subsystem or pathway that their identifiers have in BiGG, VMH, KEGG or MetaCyc, so a group may be only a fragment of its pathway.

1. 5-Methyltetrahydrofolate:L-homocysteine S-methyltransferase, EC 2.1.1.13
   L-Methionine + 5,6,7,8-Tetrahydrofolate <-> L-Homocysteine + 5-Methyltetrahydrofolate  (cytoplasm)
   Genes: G_300134